Organism: Mus musculus

Ligands in cell-cell communication lists:
Il9 (Interleukin-9): listed by CellChatDB v2; IL2 signalling; secreted signaling; KEGG: mmu04060

Receptor: Il9r+Il2rg